# MYB51 regulon

Organism: Arabidopsis thaliana
Source: PlantRegMap

Targets (1):
- TSB1 (AT5G54810), tryptophan synthase beta-subunit 1: FunTFBS, literature, motif, motif_CE, motif_DGF (seedling)

Regulator gene: AT1G18570, myb domain protein 51
